MNXR173202: Cellobiose:(acceptor) 1-oxidoreductase

Reaction: AH2 (MNXM1102421) + D-cellobiono-1,5-lactone (MNXM2353) = A (MNXM35) + alpha-cellobiose (MNXM726889)
Not balanced or not checked.
EC numbers: 1.1.99.18 (cellobiose dehydrogenase (acceptor))

The same reaction in each source database:
- ModelSEED rxn15199 (Cellobiose:(acceptor) 1-oxidoreductase; R01443): alpha-Cellobiose + A = Cellobiose-1,5-lactone + AH2
